GMP biosynthesis in Lactobacillus gasseri (strain ATCC 33323 / DSM 20243 / BCRC 14619 / CIP 102991 / JCM 1131 / KCTC 3163 / NCIMB 11718 / NCTC 13722 / AM63)

Class: Purine metabolism

Sub-pathway: GMP from XMP (L-Gln route)
Step 1 of 1: GMP synthase [glutamine-hydrolyzing], gene guaA (LGAS_0231), UniProt Q046I2, EC 6.3.5.2
  XMP + L-glutamine + ATP + H2O = GMP + L-glutamate + AMP + diphosphate + 2 H(+) [RHEA:11680]
  Function: Catalyzes the synthesis of GMP from XMP.
  Evidence for the pathway: by sequence model
